Pathway: lipoprotein biosynthesis (signal peptide cleavage)
Organism: Maridesulfovibrio salexigens (strain ATCC 14822 / DSM 2638 / NCIMB 8403 / VKM B-1763) (Desulfovibrio salexigens)

Class: Protein modification

Member: Lipoprotein signal peptidase, gene lspA (Desal_2005), UniProt C6BV90, EC 3.4.23.36
  Release of signal peptides from bacterial membrane prolipoproteins. Hydrolyzes -Xaa-Yaa-Zaa-|-(S,diacylglyceryl)Cys-, in which Xaa is hydrophobic (preferably Leu), and Yaa (Ala or Ser) and Zaa (Gly or Ala) have small, neutral side chains.
  Location: Cell inner membrane; Multi-pass membrane protein
  Function: This protein specifically catalyzes the removal of signal peptides from prolipoproteins.
  Evidence for the pathway: by sequence model
